Pathway figure: Folate and S-adenosylmethionine pathways are reorganized in a S
Paper: Integrated Metabolomics and Transcriptomics Suggest the Global Metabolic Response to 2-Aminoacrylate Stress in Salmonella enterica. Andrew J. Borchert, et al. Metabolites. 2020 Jan;10(1):12. PMC7023182, F2
Candidate Homo sapiens genes, from OCR of the figure and alias matching: MFAP1, METTL2B, GCAT, BRAP, ATIC, S100A6, TXNIP, NFS1, ACAT1

Caption: Folate and S-adenosylmethionine pathways are reorganized in a S. enterica ridA mutant. Metabolites (circles) and gene products (rectangles) involved in (A) lysine, methionine, and folate biosynthesis and (B) purine, histidine, and thiamine biosynthesis are depicted, with each arrow representing a biochemical step in the pathway. Blue shading denotes a significantly (FDR < 0.05) increased abundance of the respective metabolite/transcript in ridA cells, while red shading indicates a significantly decreased abundance in ridA cells. Grey gene products showed no significant difference between wild-type and ridA cells, while grey metabolites were either not identified or not significantly altered. A bold border around a gene product designates enzymes that use PLP as a cofactor. GlyA is a known target for 2AA damage and is shown with a red border. Dashed arrows and triangles indicated general pathways which utilize the metabolite at the base of the arrow, while blue and red colored arrows denote genes involved in biosynthesis of that compound up- or down-regulated, respectively.
